Sphingolipid metabolism overview
Homo sapiens pathway, WikiPathways WP4725
This pathway was inferred from Mus musculus pathway [WP4344_107206.gpml] with a 92.0% conversion rate.
Classified as: sphingomyelin metabolic pathway; sphingolipid biosynthetic pathway; sphingolipid metabolic pathway

This pathway is inspired by the Lipidmaps>Sphingolipids pathway [1].
Sphingolipids are a class of lipids, which act as signal transduction and cell recognition molecules.
This pathway provides an overview of the different tail lengths (on the right), which are used to convert sphinganine to DH-ceramide. All products are annotated with a lipid-class identifier.
The integrated pathway can be found here.

Steps of the pathway (the order is not curated; it follows the arrows of the diagram):
1. (CoA(16:0), CoA(18:0), CoA(20:0), CoA(22:0), CoA(24:0), CoA(24:1), CoA(26:0), CoA(26:1)) + Sphinganine is converted to DH-Ceramide
2. DH-Ceramide leads to DH-Cer-1-P (catalysed by CERK)
3. DH-Ceramide is converted to DH-SM (catalysed by (SGMS1, SGMS2); Rhea 44621)
4. DH-Ceramide is converted to DH-Glc-Cer (catalysed by UGCG)
5. DH-Ceramide is converted to DH-Gal-Cer (catalysed by UGT8)
6. DH-Ceramide is converted to Ceramide (catalysed by (DEGS1, DEGS2); Rhea 46545; EC:1.14.19.17)
7. DH-SM is converted to DH-Ceramide + NP type B (catalysed by SMPD1)
8. Ceramide is converted to Gal-Cer (catalysed by UGT8; Rhea 13094; EC:2.4.1.47)
9. Ceramide is converted to Glc-Cer (catalysed by UGCG; Rhea 12089; EC:2.4.1.80)
10. Ceramide is converted to SM (catalysed by (SGMS1, SGMS2); Rhea 18766; EC2.7.8.27)
11. Ceramide is converted to Cer-1-P (catalysed by CERK; Rhea 17930; EC:2.7.1.138)
12. Ceramide is converted to Sphingosine (catalysed by ASAH1; Rhea 20857; EC:3.5.1.23)
13. Glc-Cer is converted to Ceramide (catalysed by (GBA1, GBA2, GBA3); Rhea 13270; EC:3.2.1.45)
14. SM is converted to Ceramide + NP type B (catalysed by SMPD1; Rhea 19254; 3.1.4.12)
15. Sphingosine is converted to Sphingosine-1-phosphate (catalysed by (SPHK2, SPHK1); Rhea 35848; EC:2.7.1.91)
16. Sphingosine-1-phosphate is converted to Sphingosine (catalysed by (Ppap2a (PLPP1), PLPP3, Ppap2c (PLPP2)); Rhea 27519)
17. Sphingosine-1-phosphate is converted to (2E)-hexadecenal + Ethanolamine-phosphate (catalysed by SGPL1; Rhea 33508; EC:4.1.2.27)
18. CoA(16:0) is converted to DH-Ceramide (catalysed by (CERS4, CERS6))
19. Palmitoyl-CoA + Serine is converted to 3-keto-sphinganine (catalysed by (SPTLC1, SPTLC2); Rhea 14762; EC:2.3.1.50)
20. 3-keto-sphinganine is converted to Sphinganine (catalysed by KDSR; Rhea 22642; EC:1.1.1.102)
21. Sphinganine + ATP is converted to Sphinganine-1-phosphate + ADP (catalysed by (SPHK2, SPHK1); Rhea 15466; EC:2.7.1.91)
22. Sphinganine-1-phosphate + H₂O is converted to Sphinganine (catalysed by (SGPP1, SGPP2); Rhea 27515; PMID 11756451)
23. Sphinganine-1-phosphate is converted to Hexadecanal + Ethanolamine-phosphate (catalysed by SGPL1; Rhea 18594; EC:4.1.2.27)
24. CoA(18:0) is converted to DH-Ceramide (catalysed by (CERS4, CERS1))
25. CoA(20:0) is converted to DH-Ceramide (catalysed by CERS4)
26. CoA(22:0) is converted to DH-Ceramide (catalysed by CERS4)
27. CoA(24:0) is converted to DH-Ceramide (catalysed by CERS2)
28. CoA(24:1) is converted to DH-Ceramide (catalysed by CERS2)
29. CoA(26:0) is converted to DH-Ceramide (catalysed by CERS3)
30. CoA(26:1) is converted to DH-Ceramide (catalysed by CERS3)

Gene products (28): PLPP1, CERK, SGPP1, ASAH1, SGMS1, SPHK2, SGPL1, UGCG, GBA1, SPTLC1, SPHK1, DEGS1, KDSR, SPTLC2, CERS4, CERS6, SMPD1, DEGS2, SGMS2, PLPP3, PLPP2, UGT8, CERS1, CERS2, CERS3, SGPP2, GBA2, GBA3

Small molecules: ATP (CHEBI:30616), 3-keto-sphinganine (LIPID MAPS LMSP01020002), Palmitoyl-CoA (LIPID MAPS LMFA07050360), Serine (PubChem-compound 5951), Hexadecanal (LIPID MAPS LMFA06000088), Ethanolamine-phosphate (PubChem-compound 1015), H₂O (CHEBI:15377), Sphingosine (LIPID MAPS LMSP01010001), Sphinganine (LIPID MAPS LMSP01020001), Sphinganine-1-phosphate (LIPID MAPS LMSP01050002), DH-Ceramide (LIPID MAPS LMSP02020000), Ceramide (LIPID MAPS LMSP02010000), Cer-1-P (LIPID MAPS LMSP02050000), DH-Cer-1-P (LIPID MAPS LMSP020500A0), SM (LIPID MAPS LMSP0301), Glc-Cer (LIPID MAPS LMSP0501AA00), DH-SM (LIPID MAPS LMSP030100A0), DH-Glc-Cer, Gal-Cer (LIPID MAPS LMSP0501AC00), DH-Gal-Cer, Sphingosine-1-phosphate (LIPID MAPS LMSP01050001), (2E)-hexadecenal (LIPID MAPS LMFA06000089), CoA(16:0) (LIPID MAPS LMFA07050360), CoA(18:0) (CHEBI:15541), CoA(20:0) (CHEBI:15527), CoA(22:0) (CAS 24330-89-0), CoA(24:0) (CAS 24305-30-4), CoA(24:1) (CAS 88362-35-0), CoA(26:0) (CAS 99313-57-2), CoA(26:1), ADP (CHEBI:456216)

Diagram labels: N-acyl chains:
Notes on components:
- Palmitoyl-CoA: aka CoA(16:0)
- Ppap2c (PLPP2): Also known as PLPP2
- CoA(22:0): AKA "Coenzyme A, S-​docosanoate"
- CoA(24:0): AKA "Coenzyme A, S-​(tetracosanoate)​"
- CoA(24:1): AKA "Coenzyme A, S-​(15Z)​-​15-​tetracosenoate"
- CoA(26:0): AKA "Coenzyme A, S-​hexacosanoate"
Literature for components:
- 3-keto-sphinganine: PMID 12011104
- Palmitoyl-CoA: PMID 12011104
- Serine: PMID 12011104
- SPTLC1: PMID 19416851
- SPTLC2: PMID 19416851
- Sphinganine: PMID 12011104
- DH-Ceramide: PMID 12011104
- Ceramide: PMID 12011104
References:
- Le Stunff H et al. (2002) Characterization of murine sphingosine-1-phosphate phosphohydrolase. J Biol Chem. PMID 11756451
- Dennis EA et al. . PMID 20923771
- Han G et al. (2009) Identification of small subunits of mammalian serinepalmitoyltransferase that confer distinct acyl-CoA substrate specificities. Proc Natl Acad Sci U S A. PMID 19416851
- Merrill AH Jr (2002) De novo sphingolipid biosynthesis: a necessary, but dangerous, pathway. J Biol Chem. PMID 12011104